Pathway figure: TSPC induces cell cycle G1 arrest probably mediated by CDKN1A and CDKN1B CKIs in a TP53-independent manner, while CDDP induces S and G2/M arrest via TP53/CDKN1A pathway in SK-MEL-5, and preventing dephosphorylation of CDK1 in both cell lines
Paper: Mechanistic added value of a trans-Sulfonamide-Platinum-Complex in human melanoma cell lines and synergism with cis-Platin. Alba Agudo-López, et al. Mol Cancer. 2017;16:45. PMC5324334, F7
Possible Homo sapiens genes, matched automatically to the figure's text: CDK2, CDKN1A, TP53, CCNE2, CDK1
